Pathway figure: Protein phosphorylation in cell signaling, disease, and the intervention therapy
Paper: Role of protein phosphorylation in cell signaling, disease, and the intervention therapy. Kun Pang, et al. MedComm (2020). 2022 Dec;3(4):e175. PMC9632491, F7
Text mining of the figure suggests these Homo sapiens genes: MSN, ELK1, TGFA, MLKL, TIRAP, CASP1, MYD88
Text mining of the figure suggests these Mus musculus genes: ras, Msn, Elk1, Tgfa, Mlkl, Il1, Tirap, Casp1, Myd88, pk

Caption: Schematic diagram of protein phosphorylation signaling pathway of tyrosine kinase‐like (TKL) group.
